MNXR159211: MNXR84636

Reaction: 1,2-Diacyl-sn-glycerol + phosphocholine = Phosphatidylcholine + H2O
Not balanced or not checked.
Compounds:
- 1,2-Diacyl-sn-glycerol (MNXM1091588; biggM:12dgr_TB)
- phosphocholine (MNXM229; chebi:295975), C5H13NO4P, charge -1, SMILES C[N+](C)(C)CCOP(=O)([O-])[O-]
- Phosphatidylcholine (MNXM1093823; biggM:pc_TB)
- H2O (WATER; mnx:WATER), H2O, charge 0, SMILES [H]O[H]

The same reaction in each source database:
- BiGG LIPW (MNXR84636): H+ + Choline phosphate C5H13NO4P + 1,2-Diacyl-sn-glycerol = H2O H2O + Phosphatidylcholine
